# (Gal)2 (GlcNAc)3 (Man)3 (Neu5Ac)1
KEGG glycan G04629

[Properties]
- Mass: 1729.6
- Composition: (Gal)2 (GlcNAc)3 (Man)3 (Neu5Ac)1

[Cross-references]
- CCSD
- GlyTouCan: G91591ER
- JCGGDB: JCGG-STR011093
